Curated chemical-gene interactions, Comparative Toxicogenomics Database (part 3 of 5)
Organism: Mus musculus

- TRP53 protein affects the reaction [the compound results in decreased expression of KALRN mRNA] (PMID 18929588)
- TRP53 protein affects the reaction [the compound results in decreased expression of KCNK4 mRNA] (PMID 18929588)
- [sodium the compound results in increased abundance of the compound] which results in decreased expression of KCNQ1 mRNA (PMID 35090851)
- [the compound co-treated with Benzo(a)pyrene] results in decreased expression of KLF2 mRNA (PMID 15894712)
- TRP53 protein affects the reaction [the compound results in increased expression of KRT13 mRNA] (PMID 18929588)
- [Arsenic Trioxide results in increased abundance of the compound] which results in increased expression of LBP protein (PMID 36791901)
- TRP53 protein affects the reaction [the compound results in decreased expression of LBP mRNA] (PMID 18929588)
- TRP53 protein affects the reaction [the compound results in decreased expression of LIFR mRNA] (PMID 18929588)
- TRP53 protein affects the reaction [the compound results in decreased expression of LOXL3 mRNA] (PMID 18929588)
- TRP53 protein affects the reaction [the compound results in decreased expression of LTBP2 mRNA] (PMID 18929588)
- TRP53 protein affects the reaction [the compound results in increased expression of LY6A mRNA] (PMID 18929588)
- TRP53 protein affects the reaction [the compound results in increased expression of LY6F mRNA] (PMID 18929588)
- TRP53 protein affects the reaction [the compound results in increased expression of LYRM1 mRNA] (PMID 18929588)
- [the compound co-treated with Benzo(a)pyrene] results in increased expression of MAFF mRNA (PMID 15894712)
- [sodium the compound results in increased abundance of the compound] which results in increased expression of MALAT1 mRNA (PMID 31513886)
- the compound results in increased phosphorylation of and results in increased activity of MAP3K8 protein (PMID 19808956)
- MAP3K8 protein affects the reaction [the compound results in increased expression of PTGS2 mRNA] (PMID 19808956)
- MAP3K8 protein affects the reaction [the compound results in increased expression of PTGS2 protein] (PMID 19808956)
- MAP3K8 protein affects the reaction [the compound results in increased phosphorylation of MAPK1 protein] (PMID 19808956)
- MAP3K8 protein affects the reaction [the compound results in increased phosphorylation of MAPK3 protein] (PMID 19808956)
- MAP3K8 protein affects the reaction [the compound results in increased phosphorylation of MAPK8 protein] (PMID 19808956)
- MAP3K8 protein affects the reaction [the compound results in increased phosphorylation of MAPK9 protein] (PMID 19808956)
- MAP3K8 protein affects the reaction [the compound results in increased secretion of Dinoprostone] (PMID 19808956)
- 2-(2-amino-3-methoxyphenyl)-4H-1-benzopyran-4-one inhibits the reaction [the compound results in increased phosphorylation of and results in increased activity of MAPK1 protein] (PMID 14516795)
- Acetylcysteine inhibits the reaction [the compound results in increased phosphorylation of and results in increased activity of MAPK1 protein] (PMID 14516795)
- the compound results in increased phosphorylation of and results in increased activity of MAPK1 protein (PMID 14516795)
- MAPK11 protein affects the reaction [[sodium the compound results in increased abundance of the compound] which results in increased expression of PTGS2 protein] (PMID 23639288)
- MAPK12 protein affects the reaction [[sodium the compound results in increased abundance of the compound] which results in increased expression of PTGS2 protein] (PMID 23639288)
- 2-(2-amino-3-methoxyphenyl)-4H-1-benzopyran-4-one inhibits the reaction [the compound results in increased phosphorylation of and results in increased activity of MAPK3 protein] (PMID 14516795)
- Acetylcysteine inhibits the reaction [the compound results in increased phosphorylation of and results in increased activity of MAPK3 protein] (PMID 14516795)
- the compound results in increased phosphorylation of and results in increased activity of MAPK3 protein (PMID 14516795)
- the compound inhibits the reaction [TGFB2 protein results in increased localization of MAPK7 protein] (PMID 25145660)
- the compound results in increased phosphorylation of and results in increased activity of MAPK8 protein (PMID 15014438)
- [Arsenic Trioxide results in increased abundance of the compound] which results in increased phosphorylation of MAPK9 protein (PMID 36791901)
- SB 203580 inhibits the reaction [the compound results in increased phosphorylation of MAPKAPK2 protein] (PMID 14511371)
- TRP53 protein affects the reaction [the compound results in decreased expression of MEST mRNA] (PMID 18929588)
- METTL3 protein affects the reaction [the compound results in increased expression of TGFB1 protein] (PMID 39405678)
- METTL3 protein affects the reaction [the compound results in increased secretion of TGFB1 protein] (PMID 39405678)
- TRP53 protein affects the reaction [the compound results in decreased expression of MGLL mRNA] (PMID 18929588)
- TRP53 protein affects the reaction [the compound results in decreased expression of MGMT mRNA] (PMID 18929588)
- [sodium the compound results in increased abundance of the compound] which results in increased expression of MIR146A mRNA (PMID 31555879)
- MIR190A affects the reaction [NFKB1 protein affects the reaction [the compound results in increased cleavage of PARP1 protein]] (PMID 23396362)
- NFKB1 protein affects the reaction [the compound results in increased expression of MIR190A mRNA] (PMID 23396362)
- TRP53 protein affects the reaction [the compound results in decreased expression of MMP3 mRNA] (PMID 18929588)
- Dietary Fats promotes the reaction [the compound results in increased expression of MMP9 mRNA] (PMID 18296743)
- TRP53 protein affects the reaction [the compound results in decreased expression of MMP9 mRNA] (PMID 18929588)
- [the compound co-treated with Benzo(a)pyrene] results in decreased expression of MPO mRNA (PMID 15894712)
- TRP53 protein affects the reaction [the compound results in increased expression of MS4A6C mRNA] (PMID 18929588)
- the compound promotes the reaction [Dietary Fats results in decreased expression of MT1 mRNA] (PMID 18296743)
- [the compound co-treated with Benzo(a)pyrene] results in increased expression of MT2 mRNA (PMID 15894712)
- Sirolimus inhibits the reaction [the compound results in increased phosphorylation of MTOR protein] (PMID 23396362)
- [Arsenic Trioxide results in increased abundance of the compound] which results in increased expression of MUC2 mRNA (PMID 36791901)
- [Arsenic Trioxide results in increased abundance of the compound] which results in increased expression of MUC2 protein (PMID 36791901)
- TRP53 protein affects the reaction [the compound results in decreased expression of MXRA8 mRNA] (PMID 18929588)
- [the compound co-treated with benzyloxycarbonylleucyl-leucyl-leucine aldehyde] results in increased expression of MYC protein (PMID 24457827)
- [the compound co-treated with benzyloxycarbonylleucyl-leucyl-leucine aldehyde] results in increased expression of MYC protein modified form (PMID 24457827)
- the compound inhibits the reaction [Cycloheximide inhibits the reaction [benzyloxycarbonylleucyl-leucyl-leucine aldehyde results in decreased degradation of and results in increased expression of MYC protein]] (PMID 24457827)
- the compound results in decreased degradation of and results in increased expression of MYC protein (PMID 24457827)
- NFKB1 gene mutant form inhibits the reaction [the compound inhibits the reaction [Cycloheximide inhibits the reaction [benzyloxycarbonylleucyl-leucyl-leucine aldehyde results in decreased degradation of and results in increased expression of MYC protein]]] (PMID 24457827)
- NFKB1 gene mutant form inhibits the reaction [the compound results in decreased degradation of and results in increased expression of MYC protein] (PMID 24457827)
- NFKB1 gene mutant form inhibits the reaction [the compound results in increased expression of MYC protein] (PMID 24457827)
- NFKB1 protein promotes the reaction [the compound results in increased expression of MYC protein] (PMID 24457827)
- TRP53 protein affects the reaction [the compound results in decreased expression of MYCN mRNA] (PMID 18929588)
- TRP53 protein affects the reaction [the compound results in decreased expression of MYD88 mRNA] (PMID 18929588)
- [the compound co-treated with Benzo(a)pyrene] results in decreased expression of NAPB mRNA (PMID 15894712)
- [the compound co-treated with Benzo(a)pyrene] results in decreased expression of NBEA mRNA (PMID 15894712)
- TRP53 protein affects the reaction [the compound results in increased expression of NCF2 mRNA] (PMID 18929588)
- TRP53 protein affects the reaction [the compound results in decreased expression of NDRG2 mRNA] (PMID 18929588)
- NFE2L1 alternative form affects the export of the compound (PMID 32980394)
- NFE2L1 alternative form affects the reaction [the compound results in increased cleavage of PARP1 protein] (PMID 32980394)
- NFE2L1 alternative form affects the reaction [the compound results in increased expression of NFE2L2 protein] (PMID 32980394)
- NFE2L1 alternative form affects the reaction [the compound results in increased expression of NQO1 mRNA] (PMID 32980394)
- NFE2L1 alternative form affects the susceptibility to the compound (PMID 32980394)
- NFE2L1 protein alternative form results in decreased methylation of the compound (PMID 28549828)
- [NFE2L1 protein alternative form results in decreased methylation of the compound] which results in decreased abundance of monomethylarsonic acid (PMID 28549828)
- [Dexamethasone co-treated with the compound] results in increased activity of NFE2L2 protein (PMID 30203046)
- NFE2L2 gene mutant form inhibits the reaction [the compound results in increased expression of NQO1 mRNA] (PMID 25680285)
- NFE2L2 gene mutant form inhibits the reaction [[lipopolysaccharide, E coli O55-B5 co-treated with the compound] results in increased expression of NQO1 mRNA] (PMID 25680285)
- Rifampin inhibits the reaction [the compound results in increased activity of NFE2L2 protein] (PMID 33412187)
- Sodium Selenite promotes the reaction [the compound affects the localization of NFE2L2 protein] (PMID 19429247)
- NFKB1 protein affects the reaction [the compound results in decreased expression of PHLPP1 protein] (PMID 23396362)
- NFKB1 protein affects the reaction [the compound results in increased cleavage of PARP1 protein] (PMID 23396362)
- NFKB1 protein affects the reaction [the compound results in increased expression of and results in increased phosphorylation of TRP53 protein] (PMID 23396362)
- NFKB1 protein affects the reaction [the compound results in increased phosphorylation of RPS6KB1 protein] (PMID 23396362)
- NFKB1 protein affects the reaction [the compound results in increased phosphorylation of RPS6 protein] (PMID 23396362)
- PHLPP1 protein affects the reaction [NFKB1 protein affects the reaction [the compound results in increased cleavage of PARP1 protein]] (PMID 23396362)
- PHLPP1 protein affects the reaction [NFKB1 protein affects the reaction [the compound results in increased expression of TRP53 protein]] (PMID 23396362)
- PHLPP1 protein affects the reaction [NFKB1 protein affects the reaction [the compound results in increased phosphorylation of RPS6 protein]] (PMID 23396362)
- TRP53 protein affects the reaction [the compound results in decreased expression of NFKBIE mRNA] (PMID 18929588)
- [Arsenic Trioxide results in increased abundance of the compound] which results in increased expression of NLRP3 mRNA (PMID 36791901)
- Dietary Fats promotes the reaction [the compound results in increased expression of NOS2 mRNA] (PMID 18296743)
- the compound affects the reaction [Tetrachlorodibenzodioxin results in increased activity of NQO1 protein] (PMID 18474416)
- [the compound co-treated with Benzo(a)pyrene] results in increased expression of NQO1 mRNA (PMID 15894712)
- the compound promotes the reaction [Tetrachlorodibenzodioxin results in increased expression of NQO1 mRNA] (PMID 18474416)
- Cycloheximide inhibits the reaction [the compound results in increased expression of NQO1 mRNA] (PMID 18474416)
- [lipopolysaccharide, E coli O55-B5 co-treated with the compound] results in increased expression of NQO1 mRNA (PMID 25680285)
- TRP53 protein affects the reaction [the compound results in decreased expression of NR1H4 mRNA] (PMID 18929588)
- the compound binds to and results in increased activity of NR1I3 protein (PMID 18832183)
- the compound inhibits the reaction [Androstane-3,17-diol binds to and results in decreased activity of NR1I3 protein] (PMID 18832183)
- [Dexamethasone co-treated with the compound] results in decreased activity of NR1I3 protein (PMID 30203046)
- [the compound co-treated with Benzo(a)pyrene] results in decreased expression of NR4A1 mRNA (PMID 15894712)
- TRP53 protein affects the reaction [the compound results in increased expression of NRSN1 mRNA] (PMID 18929588)
- TRP53 protein affects the reaction [the compound results in decreased expression of NTS mRNA] (PMID 18929588)
- [Arsenic Trioxide results in increased abundance of the compound] which results in decreased expression of OCLN mRNA (PMID 36791901)
- TRP53 protein affects the reaction [the compound results in increased expression of ODF2 mRNA] (PMID 18929588)
- OGG1 gene mutant form results in increased susceptibility to the compound (PMID 24190502)
- TRP53 protein affects the reaction [the compound results in decreased expression of P4HB mRNA] (PMID 18929588)
- TRP53 protein affects the reaction [the compound results in increased expression of PCDH9 mRNA] (PMID 18929588)
- [sodium the compound results in increased abundance of the compound] which results in increased expression of PCNA protein (PMID 31513886)
- TRP53 protein affects the reaction [the compound results in decreased expression of PCP4 mRNA] (PMID 18929588)
- TRP53 protein affects the reaction [the compound results in decreased expression of PDIA6 mRNA] (PMID 18929588)
- TRP53 protein affects the reaction [the compound results in increased expression of PDK4 mRNA] (PMID 18929588)
- TRP53 protein affects the reaction [the compound results in decreased expression of PDLIM4 mRNA] (PMID 18929588)
- [the compound co-treated with Benzo(a)pyrene] results in decreased expression of PDSS1 mRNA (PMID 15894712)
- TRP53 protein affects the reaction [the compound results in decreased expression of PERP mRNA] (PMID 18929588)
- TRP53 protein affects the reaction [the compound results in increased expression of PIR mRNA] (PMID 18929588)
- [the compound co-treated with Benzo(a)pyrene] results in decreased expression of PLCB1 mRNA (PMID 15894712)
- TRP53 protein affects the reaction [the compound results in increased expression of PLLP mRNA] (PMID 18929588)
- TRP53 protein affects the reaction [the compound results in decreased expression of PLXNB3 mRNA] (PMID 18929588)
- TRP53 protein affects the reaction [the compound results in decreased expression of PMAIP1 mRNA] (PMID 18929588)
- TRP53 protein affects the reaction [the compound results in increased expression of PMAIP1 mRNA] (PMID 18929588)
- TRP53 protein affects the reaction [the compound results in decreased expression of POU3F1 mRNA] (PMID 18929588)
- [the compound co-treated with Benzo(a)pyrene] results in decreased expression of PPP1R3C mRNA (PMID 15894712)
- TRP53 protein affects the reaction [the compound results in decreased expression of PRDM1 mRNA] (PMID 18929588)
- [the compound co-treated with Benzo(a)pyrene] results in decreased expression of PRKD1 mRNA (PMID 15894712)
- [the compound co-treated with Benzo(a)pyrene] results in decreased expression of PRKG1 mRNA (PMID 15894712)
- TRP53 protein affects the reaction [the compound results in decreased expression of PTGER3 mRNA] (PMID 18929588)
- [the compound co-treated with Benzo(a)pyrene] results in increased expression of PTGS2 mRNA (PMID 15894712)
- pyrazolanthrone inhibits the reaction [the compound results in increased expression of PTGS2 protein] (PMID 19808956)
- [sodium the compound results in increased abundance of the compound] which results in increased expression of PTGS2 protein (PMID 23639288)
- U 0126 inhibits the reaction [the compound results in increased expression of PTGS2 protein] (PMID 19808956)
- [the compound co-treated with Benzo(a)pyrene] results in decreased expression of PTPRG mRNA (PMID 15894712)
- TRP53 protein affects the reaction [the compound results in decreased expression of PTX3 mRNA] (PMID 18929588)
- TRP53 protein affects the reaction [the compound results in increased expression of QPCT mRNA] (PMID 18929588)
- TRP53 protein affects the reaction [the compound results in decreased expression of RAC3 mRNA] (PMID 18929588)
- [Arsenic Trioxide results in increased abundance of the compound] which results in decreased expression of REG3B mRNA (PMID 36791901)
- [Arsenic Trioxide results in increased abundance of the compound] which results in decreased expression of REG3G mRNA (PMID 36791901)
- TRP53 protein affects the reaction [the compound results in decreased expression of REG3G mRNA] (PMID 18929588)
- TRP53 protein affects the reaction [the compound results in decreased expression of RELB mRNA] (PMID 18929588)
- TRP53 protein affects the reaction [the compound results in decreased expression of RGS3 mRNA] (PMID 18929588)
- TRP53 protein affects the reaction [the compound results in increased expression of RIDA mRNA] (PMID 18929588)
- Sirolimus inhibits the reaction [the compound results in increased phosphorylation of RPS6 protein] (PMID 23396362)
- 1,2-bis(2-aminophenoxy)ethane N,N,N',N'-tetraacetic acid acetoxymethyl ester inhibits the reaction [the compound results in increased phosphorylation of and results in increased activity of RPS6KB1 protein] (PMID 14516795)
- 2-(4-morpholinyl)-8-phenyl-4H-1-benzopyran-4-one inhibits the reaction [the compound results in increased phosphorylation of and results in increased activity of RPS6KB1 protein] (PMID 14516795)
- Acetylcysteine inhibits the reaction [the compound results in increased phosphorylation of and results in increased activity of RPS6KB1 protein] (PMID 14516795)
- the compound results in increased phosphorylation of and results in increased activity of RPS6KB1 protein (PMID 14516795)
- Egtazic Acid inhibits the reaction [the compound results in increased phosphorylation of and results in increased activity of RPS6KB1 protein] (PMID 14516795)
- pyrazolanthrone inhibits the reaction [the compound results in decreased phosphorylation of RPS6KB1 protein] (PMID 20589738)
- Sirolimus inhibits the reaction [the compound results in increased phosphorylation of and results in increased activity of RPS6KB1 protein] (PMID 14516795)
- Sirolimus inhibits the reaction [the compound results in increased phosphorylation of RPS6KB1 protein] (PMID 22215663)
- Wortmannin inhibits the reaction [the compound affects the activity of RPS6KB1 protein] (PMID 14516795)
- TRP53 protein affects the reaction [the compound results in increased expression of RRAGD mRNA] (PMID 18929588)
- [the compound co-treated with Benzo(a)pyrene] results in decreased expression of SEMA5A mRNA (PMID 15894712)
- [the compound co-treated with Benzo(a)pyrene] results in decreased expression of SERPINE1 mRNA (PMID 15894712)
- TRP53 protein affects the reaction [the compound results in decreased expression of SERPINE2 mRNA] (PMID 18929588)
- TRP53 protein affects the reaction [the compound results in increased expression of SETD7 mRNA] (PMID 18929588)
- [the compound co-treated with Benzo(a)pyrene] results in decreased expression of SFRP4 mRNA (PMID 15894712)
- TRP53 protein affects the reaction [the compound results in increased expression of SFRP4 mRNA] (PMID 18929588)
- TRP53 protein affects the reaction [the compound results in increased expression of SFXN4 mRNA] (PMID 18929588)
- [the compound co-treated with Benzo(a)pyrene] results in decreased expression of SGCD mRNA (PMID 15894712)
- SHC1 protein results in increased susceptibility to the compound (PMID 24184494)
- TRP53 protein affects the reaction [the compound results in decreased expression of SLC16A2 mRNA] (PMID 18929588)
- TRP53 protein affects the reaction [the compound results in decreased expression of SLC16A9 mRNA] (PMID 18929588)
- TRP53 protein affects the reaction [the compound results in increased expression of SLC24A3 mRNA] (PMID 18929588)
- TRP53 protein affects the reaction [the compound results in decreased expression of SLC27A3 mRNA] (PMID 18929588)
- [the compound affects the localization of SLC2A1 protein] which results in increased uptake of Deoxyglucose (PMID 14511371)
- [sodium the compound results in increased abundance of the compound] which results in decreased expression of SLC2A2 protein (PMID 35090851)
- [the compound affects the localization of SLC2A4 protein] which results in increased uptake of Deoxyglucose (PMID 14511371)
- TRP53 protein affects the reaction [the compound results in increased expression of SLC30A1 mRNA] (PMID 18929588)
- 4-phenylbutyric acid inhibits the reaction [the compound results in increased expression of SLC38A2 mRNA] (PMID 22215663)
- Acetylcysteine inhibits the reaction [the compound results in increased expression of SLC38A2 mRNA] (PMID 22215663)
- the compound results in increased expression of and results in increased activity of SLC38A2 protein (PMID 22215663)
- SLC38A2 mutant form inhibits the reaction [the compound results in increased transport of 2-(methylamino)isobutyric acid] (PMID 22215663)
- TRP53 protein affects the reaction [the compound results in decreased expression of SLC7A2 mRNA] (PMID 18929588)
- the compound inhibits the reaction [TGFB2 protein affects the localization of SMAD2 protein] (PMID 26354774)
- the compound inhibits the reaction [TGFB2 protein results in increased localization of SMAD2 protein] (PMID 25145660)
- the compound inhibits the reaction [XPO4 protein results in increased export of SMAD2 protein] (PMID 26354774)
- leptomycin B inhibits the reaction [the compound inhibits the reaction [TGFB2 protein affects the localization of SMAD2 protein]] (PMID 26354774)
- leptomycin B inhibits the reaction [the compound inhibits the reaction [XPO4 protein results in increased export of SMAD2 protein]] (PMID 26354774)
- Zinc inhibits the reaction [the compound inhibits the reaction [TGFB2 protein affects the localization of SMAD2 protein]] (PMID 26354774)
- the compound inhibits the reaction [TGFB2 protein affects the localization of SMAD3 protein] (PMID 26354774)
- the compound inhibits the reaction [TGFB2 protein results in increased localization of SMAD3 protein] (PMID 25145660)
- the compound inhibits the reaction [XPO4 protein results in increased export of SMAD3 protein] (PMID 26354774)
- leptomycin B inhibits the reaction [the compound inhibits the reaction [TGFB2 protein affects the localization of SMAD3 protein]] (PMID 26354774)
- leptomycin B inhibits the reaction [the compound inhibits the reaction [XPO4 protein results in increased export of SMAD3 protein]] (PMID 26354774)
- Zinc inhibits the reaction [the compound inhibits the reaction [TGFB2 protein affects the localization of SMAD3 protein]] (PMID 26354774)
- TRP53 protein affects the reaction [the compound results in decreased expression of SMOC1 mRNA] (PMID 18929588)
- [the compound co-treated with Benzo(a)pyrene] results in decreased expression of SNAI2 mRNA (PMID 15894712)
- TRP53 protein affects the reaction [the compound results in decreased expression of SNORD123 mRNA] (PMID 18929588)
- SOD1 protein results in decreased susceptibility to the compound (PMID 9548797)
- SOD2 protein results in decreased susceptibility to the compound (PMID 9548797)
- TRP53 protein affects the reaction [the compound results in increased expression of SORD mRNA] (PMID 18929588)
- TRP53 protein affects the reaction [the compound results in increased expression of SPATS1 mRNA] (PMID 18929588)
- [the compound co-treated with Benzo(a)pyrene] results in increased expression of SQSTM1 mRNA (PMID 15894712)

Compound: arsenite (MeSH C015001)
